Causal activity model. Organism: Mus musculus.

1. activity of Scn1a [PMID 21156207]
   is causally upstream of or within nerve development [PMID 21156207]
2. activity of Scn1a [PMID 21156207]
   is causally upstream of or within determination of adult lifespan [PMID 21156207]
3. activity of Scn2a [PMID 21156207]
   is causally upstream of or within nerve development [PMID 21156207]
4. activity of Kcnq2 [PMID 21156207]
   is causally upstream of or within nerve development [PMID 21156207]
5. activity of Scn2a [PMID 21156207]
   is causally upstream of or within determination of adult lifespan [PMID 21156207]
6. activity of Kcnq2 [PMID 21156207]
   is causally upstream of or within determination of adult lifespan [PMID 21156207]
7. activity of Scn8a [PMID 21156207]
   is causally upstream of or within nerve development [PMID 21156207]
Other statements:
- Kcnq2
- Scn1a
- Scn2a
- Scn8a
- determination of adult lifespan
- molecular_function
- nerve development

Gene products: Kcnq2, Scn1a, Scn2a, Scn8a

Model: Kcnq2, Scn1a, Scn2a, Scn8a mouse PMID:21156207